SP-PDE3A/SLFN12 intrinsic apoptotic signaling pathway (Human)
Organism: Homo sapiens
Type: Gene Ontology causal activity model

Steps, upstream to downstream:
1. nuclear estrogen receptor activity, enabled by PDE3A [direct assay: PMID 31420216, PMID 35104454]
   input: SLFN12 [PMID 31420216, PMID 35104454]
   occurs in: cytosol [PMID 35104454]
   part of: apoptotic signaling pathway [PMID 31420216, PMID 35104454]
   small-molecule activator (+): 17beta-estradiol
   is causally upstream of, positive effect (+) step 2 (SLFN12 RNA nuclease activity) [direct assay: PMID 31420216]
2. RNA nuclease activity, enabled by SLFN12 [mutant phenotype: PMID 35104454]
   input: ribosomal RNA [PMID 35104454]
   occurs in: cytosol [PMID 35104454]
   part of: apoptotic signaling pathway [PMID 31420216, PMID 35104454]

Gene products: PDE3A, SLFN12